# L-tryptophan 5-peroxygenase
KEGG ortholog K28377
Symbol: luz15
EC: 1.11.2.8
